C4a-C5x:*-C5x:C1c+O4a-C1y+O5x; C6a-C5x:O6a+*-*+C5x:C1b+O6a-C1x+O5x
KEGG reaction class RC02331 (atom-type changes at the reaction centre, the different atoms and the matched atoms)

Substrate-product pairs:
* 3D-3,5/4-Trihydroxycyclohexane-1,2-dione / 5-Deoxy-D-glucuronate

Reactions:
* 3D-3,5/4-Trihydroxycyclohexane-1,2-dione + H2O <=> 5-Deoxy-D-glucuronate (R08603)

Pathways:
* Inositol phosphate metabolism (rn00562)
* Metabolic pathways (rn01100)
* Microbial metabolism in diverse environments (rn01120)

Orthologs:
* 3D-(3,5/4)-trihydroxycyclohexane-1,2-dione acylhydrolase (decyclizing) [EC:3.7.1.22] (K03336)
